Pathway figure: The signaling pathways involved in T-cell activation
Paper: T-Cell Avidity and Tuning: The Flexible Connection Between Tolerance and Autoimmunity. Jasper G. van den Boorn, et al. Int Rev Immunol. ;25(3-4):235-258. PMC3462655, F2
Possible Homo sapiens genes, matched automatically to the figure's text: CD4, CD28, LAT, LTK, LCK, CSK, RHOA

Caption: Schematic representation of the signaling pathways involved in T-cell activation. Antigen recognition by the TCR and coreceptor (CD4 or CD8) ligation releases Lck from Csk inhibition, leading to phosphorylation of the TCR ξ-chains and recruitment of ZAP-70. ZAP-70 phosphorylates LAT, which ligates PLCγ-1 and thereby amplifies and sustains the activation signal. PLCγ-1 can activate different signaling cascades via cleavage of PIP2, such as the PKC and calcineurin pathways leading to cellular activation and differentiation. The function of PLCγ-1 is further enhanced by CD28 ligation, via interaction with Ltk. Additionally, LAT can interact with several linker molecules, leading to activation of the MAPK-pathway via activation of Ras or the Rho A pathway leading to actin reorganization.
